Text mining of the figure suggests these Homo sapiens genes: RAB18

Caption: Schematic model describing the function of the PP2C-PYL/RCAR interaction in the control of the ABA signaling pathway. In the absence of ABA, PYR-PYL/RCAR proteins may interact with PP2Cs, but these PP2Cs remain active. Upon ABA perception, PYR-PYL/RCAR proteins interact with PP2Cs, maintaining these PP2Cs as inactive and subsequently activating the transcription of ABA-responsive genes (including PP2Cs). The specific colocalization of FsPP2C1-PYL8/RCAR3 in the nucleus is shown.
Paper: The Nuclear Interactor PYL8/RCAR3 of Fagus sylvatica FsPP2C1 Is a Positive Regulator of Abscisic Acid Signaling in Seeds and Stress. Xandra Saavedra, et al. Plant Physiol. 2010 Jan;152(1):133-150. PMC2799352, F9
Pathway figure: Schematic model describing the function of the PP2C-PYL/RCAR interaction in the control of the ABA signaling pathway
